Subunit: PDE10A
Organism: Homo sapiens

Complexes listed under this subunit:
PDE10A x2 [PDB; PDB:5sft, PDB:5sjd, PDB:2ouq, PDB:5sgp, PDB:5sj8, PDB:5skv, PDB:5sfp, PDB:8di4]